YAP1
Organism: Homo sapiens
Identifier: P46937
Protein name: Transcriptional coactivator YAP1

Regulation collected from pathway and interaction resources:
1. AKT1 (RAC-alpha serine/threonine-protein kinase) inhibits YAP1 [HPRD, HPRD-phos, PhosphoPoint, PhosphoSite, SIGNOR, iPTMnet, phosphoELM; PMID 12535517, 18669648, 19651622, 20068231, 18640976, 20153295, 20823509, 21060948, 21376238, 21666719, 21730131, 21945154, 22234184, 24101154, 24362629, 24658687, 24812269, 25109332, 25195862, 25360797, 25362852, 25373897, 25531778, 25601544, 25605730, 25751139, 25751140, 25772246, 25998128, 26039999, 26119935, 26265440, 26364602, 26549256, 26598551, 26668327, 26678338, 26804165, 26933062, 27033705, 27144834, 27425596, 27765911, 27979971, 27979972, 28114269, 28171658, 28416665, 28474680, 28775168, 28793266, 30600590, 31239271, 31792377, 31988076, 32015438, 32053631, 32064037, 32205868, 32271880, 32513743, 32523092, 32929029, 33162394, 33536280, 33552953, 33622361, 33630828, 33990468, 34052254, 34058200, 34129887, 34155345, 34206989, 34226698, 34465890, 34482636, 34516278, 34593639, 34663879, 34743733, 34874746, 35027733, 35065073]
2. LATS1 (Serine/threonine-protein kinase LATS1) activates (majority of sources) or inhibits YAP1 [BioGRID, HINT, HPRD, IntAct, Lit-BM-17, PhosphoSite, REACH, RLIMS-P, SIGNOR, SPIKE, Sparser, Wang, dbPTM, iPTMnet, phosphoELM; PMID 27325643, 35210364, 18158288, 20841485, 21383157, 22641346, 22863277, 24255178, 24366813, 25283809, 27886176, 28754671, 30461308, 35027733, 35044719, 36828627, 17889669, 18413746, 18640976, 21041411, 27847303, 18565851, 19141641, 20048001, 21909427, 23027127, 23752589, 25180175, 21170084, 22658639, 27322327, 29440169, 29487715, 29496737, 30139767, 30466467, 31448276, 31627466, 32390875, 33270624, 33800464, 15302935, 17974916, 18220336, 18669648]
3. LATS2 (Serine/threonine-protein kinase LATS2) inhibits YAP1 [BioGRID, ELM, HINT, HPRD, KEGG, Lit-BM-17, PhosphoSite, RLIMS-P, SIGNOR, Sparser, dbPTM, iPTMnet, phosphoELM; PMID 18565851, 17974916, 19797269, 19919647, 21832154, 22863277, 25670202, 26578655, 26598551, 28754671, 29183995, 33368671, 34404733, 35027733, 36828627, 18413746, 18640976, 21041410, 21041411, 20048001, 22658639, 24525530, 24976283, 29680477, 31717606, 15302935, 18158288, 18220336, 18669648]
4. ABL1 (Tyrosine-protein kinase ABL1) activates YAP1 [ACSN, HPRD, HPRD-phos, PhosphoSite, REACH, RLIMS-P, Reactome, SIGNOR, SPIKE, Sparser, dbPTM, iPTMnet; PMID 15459660, 19788416, 21051857, 21199784, 21435002, 18280240, 18701449, 25361080, 18955976, 27807512, 29179447, 29449692, 30250159, 30574018, 31448276, 32081881, 32390875, 33924049, 20841568]
5. AMOT (Angiomotin) inhibits YAP1 [BioGRID, HINT, KEGG, LMPID, REACH, Reactome, SIGNOR; PMID 32755583, 33477952, 19615732, 22385262, 24255178, 24366813, 24976009, 21205866, 21832154, 26269582, 21808241]
6. NLK (Serine/threonine-protein kinase NLK) activates YAP1 [PhosphoSite, REACH, RLIMS-P, SIGNOR, Sparser, iPTMnet; PMID 27979971, 27979972, 28891248, 29397869, 29535383, 29577047, 31792379, 31835537, 33869224]
7. SRC (Proto-oncogene tyrosine-protein kinase Src) activates YAP1 [PhosphoSite, REACH, SIGNOR, Sparser; PMID 27013234, 28661054, 34697383, 28939028, 29642615, 29902613, 30250159]
8. YES1 (Tyrosine-protein kinase Yes) activates YAP1 [PhosphoPoint, REACH, SIGNOR, Sparser; PMID 23245941, 24954536, 29163769, 30250159, 32466572, 33467099, 35041461]
9. ITCH (E3 ubiquitin-protein ligase Itchy homolog) acts on YAP1 [ACSN; PMID 10940313, 11318614, 16861923, 18628966, 21107885, 21383157]
10. NF2 (Merlin) acts on YAP1 [HINT, REACH, Sparser; PMID 24255178, 24366813, 25026211, 25893302, 32878980, 34373568]
11. AMOTL1 (Angiomotin-like protein 1) acts on YAP1 [HINT, Reactome, Sparser; PMID 24255178, 24366813, 21205866, 21832154, 28035075]
12. BTRC (F-box/WD repeat-containing protein 1A) inhibits YAP1 [HINT, IntAct, Lit-BM-17, SIGNOR; PMID 24976009, 33961781, 21900206, 20048001, 23431053]
13. SFN (14-3-3 protein sigma) inhibits YAP1 [HINT, SIGNOR; PMID 20823509, 31763628, 34476063, 38040731, 27073720]
14. AMOTL2 (Angiomotin-like protein 2) acts on YAP1 [HINT, Reactome; PMID 24255178, 24366813, 21205866, 21832154]
15. ERBB4 (Receptor tyrosine-protein kinase erbB-4) acts on YAP1 [HINT, HPRD, Lit-BM-17, PhosphoPoint; PMID 12807903, 15023535, 25283809, 19047365]
16. IKBKE (Inhibitor of nuclear factor kappa-B kinase subunit epsilon) inhibits YAP1 [PhosphoSite, SIGNOR, Sparser; PMID 28481329, 32038526, 32174922]
17. MAPK8 (Mitogen-activated protein kinase 8) acts on YAP1 [dbPTM; PMID 17081983, 18669648, 21364637]
18. MAPK9 (Mitogen-activated protein kinase 9) acts on YAP1 [PhosphoSite, dbPTM, iPTMnet; PMID 21364637, 17081983, 18669648]
19. PPP1CA (Serine/threonine-protein phosphatase PP1-alpha catalytic subunit) activates YAP1 [HINT, SIGNOR; PMID 24255178, 24366813, 21909427]
20. CDK1 (Cyclin-dependent kinase 1) activates YAP1 [PhosphoSite, SIGNOR, Sparser, iPTMnet; PMID 24101154, 26933062]
21. CDK8 (Cyclin-dependent kinase 8) activates YAP1 [SIGNOR, Sparser; PMID 33869224, 29967145]
22. CSNK1D (Casein kinase I isoform delta) inhibits YAP1 [HPRD, PhosphoSite, SIGNOR, iPTMnet; PMID 23431053, 24715453]
23. CSNK1E (Casein kinase I isoform epsilon) inhibits YAP1 [SIGNOR, iPTMnet; PMID 23431053, 24715453]
24. CTNNA1 (Catenin alpha-1) inhibits YAP1 [SIGNOR, Sparser; PMID 23949920, 23431053]
25. FBXW11 (F-box/WD repeat-containing protein 11) inhibits YAP1 [KEGG, Lit-BM-17; PMID 21900206, 22017875]
26. NHERF1 (Na(+)/H(+) exchange regulatory cofactor NHE-RF1) acts on YAP1 [DOMINO, ELM, HINT, HPRD, IntAct, LMPID, PDZBase, SPIKE; PMID 10562288, 33961781]
27. PML (Protein PML) activates YAP1 [SPIKE; PMID 19111660, 19788416]
28. PRKAA1 (5'-AMP-activated protein kinase catalytic subunit alpha-1) acts on YAP1 [PhosphoSite, Sparser, iPTMnet; PMID 29366442, 32271880]
29. TJP2 (Tight junction protein 2) inhibits YAP1 [ELM, LMPID, SIGNOR; PMID 20868367, 23829894]
30. TP63 (Tumor protein 63) inhibits YAP1 [HINT, IntAct, SPIKE, Wang; PMID 11278685, 35044719]
31. ATM (Serine-protein kinase ATM) acts on YAP1 [SPIKE; PMID 17525332]
32. ATR (Serine/threonine-protein kinase ATR) acts on YAP1 [SPIKE; PMID 18077418]
33. AURKA (Aurora kinase A) acts on YAP1 [PhosphoSite; PMID 27593935]
34. BTRC+CUL1+SKP1 complex inhibits YAP1 [SIGNOR; PMID 23431053]
35. CCNB1+CDK1 complex activates YAP1 [SIGNOR; PMID 26933062]
36. CTNNA2 (Catenin alpha-2) inhibits YAP1 [SIGNOR; PMID 23431053]
37. DEPTOR+EEF1A1+MLST8+MTOR+PRR5+RICTOR complex activates YAP1 [SIGNOR; PMID 34343821]
38. FRK (Tyrosine-protein kinase FRK) inhibits YAP1 [SIGNOR; PMID 35723276]
39. LIN7C+PALS1+PATJ complex inhibits YAP1 [SIGNOR; PMID 21145499]
40. MAP3K7 (Mitogen-activated protein kinase kinase kinase 7) inhibits YAP1 [REACH, SIGNOR, Sparser; PMID 30385786]
41. MTOR (Serine/threonine-protein kinase mTOR) acts on YAP1 [PhosphoSite; PMID 34343821]
42. NEK2 (Serine/threonine-protein kinase Nek2) activates YAP1 [SIGNOR; PMID 35705994]
43. OGT (UDP-N-acetylglucosamine--peptide N-acetylglucosaminyltransferase 110 kDa subunit) activates YAP1 [SIGNOR; PMID 34155345]
44. PPM1A (Protein phosphatase 1A) activates YAP1 [SIGNOR; PMID 33630828]
45. PRKAA1+PRKAA2+PRKAB1+PRKAB2+PRKAG1+PRKAG2+PRKAG3 complex inhibits YAP1 [SIGNOR; PMID 25751140]
46. PRKCZ (Protein kinase C zeta type) inhibits YAP1 [PhosphoSite, SIGNOR, iPTMnet; PMID 25660024]
47. SMAD3+SMAD4 complex activates YAP1 [SIGNOR; PMID 33358571]
48. STK25 (Serine/threonine-protein kinase 25) activates YAP1 [SIGNOR; PMID 30948712]
49. STK26 (Serine/threonine-protein kinase 26) inhibits YAP1 [PhosphoSite, SIGNOR, Sparser; PMID 32271880]
50. STK38 (Serine/threonine-protein kinase 38) inhibits YAP1 [PhosphoSite, SIGNOR, iPTMnet; PMID 25601544]
51. STXBP4 (Syntaxin-binding protein 4) inhibits YAP1 [SIGNOR; PMID 31782549]
52. SUMO1 (Small ubiquitin-related modifier 1) activates YAP1 [SPIKE; PMID 19788416]
53. ULK1 (Serine/threonine-protein kinase ULK1) activates YAP1 [PhosphoSite, REACH, SIGNOR; PMID 34345207]
54. Signalling regulators without a cited paper, each acts on YAP1: PDK1 [HPRD, PhosphoSite, phosphoELM]; PLK1 [PhosphoSite]; STK3 [HPRD, PhosphoSite, iPTMnet, phosphoELM]; STK38L [PhosphoSite, iPTMnet]
55. Signalling regulators without a cited paper, each activates YAP1: PPP2CA [KEGG]
56. Signalling regulators without a cited paper, each inhibits YAP1: RASSF1 [Wang]
57. AR (Androgen receptor) regulates transcription of YAP1 [HTRIdb, KEGG; PMID 20610535]
58. CREB1 (Cyclic AMP-responsive element-binding protein 1) induces transcription of YAP1 [ExTRI, NTNU.Curated; PMID 23532963]
59. HIF1A (Hypoxia-inducible factor 1-alpha) regulates transcription of YAP1 [HTRIdb; PMID 19828020]
60. MYT1 (Myelin transcription factor 1) represses transcription of YAP1 [SIGNOR; PMID 30312684]
61. MYT1L (Myelin transcription factor 1-like protein) represses transcription of YAP1 [SIGNOR; PMID 30312684]
62. TCF3 (Transcription factor E2-alpha) represses transcription of YAP1 [ExTRI, NTNU.Curated; PMID 24369055]
63. TCF7L2 (Transcription factor 7-like 2) induces transcription of YAP1 [NTNU.Curated, ReMap, DoRothEA confidence D; PMID 22337891]
64. TP63 (Tumor protein 63) represses transcription of YAP1 [ExTRI, NTNU.Curated; PMID 20729916]
65. hsa-miR-141-3p targets the mRNA of YAP1 [miRTarBase, ncRDeathDB; PMID 24242138, 21289630, 21390040]
66. hsa-miR-195-5p targets the mRNA of YAP1 [miRTarBase; PMID 28356122, 32099397, 35819551]
67. hsa-miR-509 targets the mRNA of YAP1 [miRTarBase; PMID 27036018, 33420363, 34715859]
68. hsa-miR-141-5p targets the mRNA of YAP1 [ncRDeathDB; PMID 21289630, 21390040]
69. hsa-miR-506 targets the mRNA of YAP1 [miRTarBase; PMID 25846731, 26550114]
70. hsa-miR-15a-5p targets the mRNA of YAP1 [miRTarBase; PMID 25743273]
71. hsa-miR-16 targets the mRNA of YAP1 [miRTarBase; PMID 25743273]
72. hsa-miR-200a-3p targets the mRNA of YAP1 [miRTarBase; PMID 23340296]
73. hsa-miR-27a targets the mRNA of YAP1 [miRTarBase; PMID 27432214]
74. hsa-miR-335* targets the mRNA of YAP1 [miRTarBase; PMID 33888871]
75. hsa-miR-375-3p targets the mRNA of YAP1 [ncRDeathDB; PMID 24892549]
76. hsa-miR-484 targets the mRNA of YAP1 [miRTarBase; PMID 35173533]
77. hsa-miR-509-5p targets the mRNA of YAP1 [miRTarBase; PMID 33420363]
78. hsa-miR-584 targets the mRNA of YAP1 [miRTarBase; PMID 35358000]
79. hsa-miR-596 targets the mRNA of YAP1 [miRTarBase; PMID 35961957]
80. hsa-miR-630 targets the mRNA of YAP1 [miRTarBase; PMID 21274007]
81. Small molecules without a cited paper, each acts on YAP1: 36462 [CancerDrugsDB]
82. Phosphorylation at Thr41 by STK26 [PhosphoSite]
83. Phosphorylation at Ser61 by LATS1 [HPRD, PhosphoSite, REACH, RLIMS-P, Sparser, dbPTM, phosphoELM; PMID 25180175, 17974916, 18158288, 18669648]; LATS2 [HPRD, PhosphoSite, REACH, RLIMS-P, Sparser, dbPTM, phosphoELM; PMID 25180175, 17974916, 18158288, 18669648]; PRKAA1 [PhosphoSite]; STK38 [PhosphoSite]
84. Phosphorylation at Thr77 by STK26 [PhosphoSite]; PLK1 [PhosphoSite]
85. Phosphorylation at Thr83 by STK26 [PhosphoSite, SIGNOR, Sparser; PMID 32271880]
86. Phosphorylation at Ser94 by PRKAG2 [PhosphoSite, SIGNOR, Sparser; PMID 29366442, 32271880, 25751140]; PRKAG1 [PhosphoSite, SIGNOR, Sparser; PMID 29366442, 32271880, 25751140]; PRKAG3 [PhosphoSite, SIGNOR, Sparser; PMID 29366442, 32271880, 25751140]; PRKAA1 [PhosphoSite, SIGNOR, Sparser; PMID 29366442, 32271880, 25751140]; PRKAB1 [PhosphoSite, SIGNOR, Sparser; PMID 29366442, 32271880, 25751140]; PRKAB2 [PhosphoSite, SIGNOR, Sparser; PMID 29366442, 32271880, 25751140]; PRKAA2 [PhosphoSite, SIGNOR, Sparser; PMID 29366442, 32271880, 25751140]; STK26 [PhosphoSite]
87. Glycosylation at Ser109 by OGT [SIGNOR; PMID 34155345]
88. Phosphorylation at Ser109 by LATS1 [HPRD, PhosphoSite, dbPTM, phosphoELM; PMID 15302935, 17974916, 18158288, 18220336]; LATS2 [HPRD, PhosphoSite, dbPTM, phosphoELM; PMID 15302935, 17974916, 18158288, 18220336]; PRKCZ [PhosphoSite, SIGNOR; PMID 25660024]; STK38 [PhosphoSite, SIGNOR; PMID 25601544]
89. Phosphorylation at Thr110 by PRKCZ [PhosphoSite, SIGNOR; PMID 25660024]; STK26 [PhosphoSite]
90. Phosphorylation at Thr119 by MAPK9 [PhosphoSite, dbPTM; PMID 21364637]; MAPK8 [PhosphoSite, dbPTM; PMID 21364637]; CDK1 [PhosphoSite, SIGNOR, Sparser; PMID 24101154]; CDK8 [SIGNOR; PMID 29967145]
91. Dephosphorylation at Ser127 by PPP1CA [SIGNOR; PMID 21909427]; PPM1A [SIGNOR; PMID 33630828]
92. Phosphorylation at Ser127 by LATS1 [HPRD, PhosphoSite, REACH, RLIMS-P, SIGNOR, Sparser, dbPTM, phosphoELM; PMID 21170084, 22658639, 22863277, 24525530, 24976283, 27322327, 29440169, 29487715, 29496737, 29680477, 30139767, 30466467, 31448276, 31627466, 31717606, 32390875, 33270624, 33800464, 17974916, 18158288, 18669648, 20048001]; LATS2 [HPRD, PhosphoSite, REACH, RLIMS-P, SIGNOR, Sparser, dbPTM, phosphoELM; PMID 21170084, 22658639, 22863277, 24525530, 24976283, 27322327, 29440169, 29487715, 29496737, 29680477, 30139767, 30466467, 31448276, 31627466, 31717606, 32390875, 33270624, 33800464, 17974916, 18158288, 18669648, 20048001]; AKT1 [HPRD, KEA, PhosphoSite, SIGNOR, phosphoELM; PMID 12535517, 18669648, 19651622, 20068231]; MAP3K7 [REACH, SIGNOR, Sparser; PMID 30385786]; STK38 [PhosphoSite, SIGNOR; PMID 25601544]; STK38L [PhosphoSite]; STK11 [PhosphoSite]; STK3 [HPRD, PhosphoSite, phosphoELM]; PDK1 [HPRD, PhosphoSite, phosphoELM]
93. Phosphorylation at Ser128 by NLK [PhosphoSite, REACH, RLIMS-P, SIGNOR, Sparser; PMID 27979971, 27979972, 28891248, 29397869, 29535383, 29577047, 31792379, 31835537, 33869224]; CDK8 [SIGNOR, Sparser; PMID 33869224, 29967145]; CDK1 [PhosphoSite]
94. Phosphorylation at Ser138 by MAPK9 [PhosphoSite, dbPTM; PMID 18669648, 21364637]; MAPK8 [PhosphoSite, dbPTM; PMID 18669648, 21364637]; CDK1 [PhosphoSite, SIGNOR; PMID 26933062]; CCNB1 [SIGNOR; PMID 26933062]
95. Phosphorylation at Thr143 by CDK1 [PhosphoSite, SIGNOR; PMID 26933062]; CCNB1 [SIGNOR; PMID 26933062]; NEK2 [SIGNOR; PMID 35705994]
96. Phosphorylation at Thr154 by MAPK9 [PhosphoSite, dbPTM; PMID 17081983, 18669648, 21364637]; MAPK8 [PhosphoSite, dbPTM; PMID 17081983, 18669648, 21364637]
97. Phosphorylation at Ser164 by LATS1 [HPRD, PhosphoSite, dbPTM, phosphoELM; PMID 17974916, 18158288]; LATS2 [HPRD, PhosphoSite, dbPTM, phosphoELM; PMID 17974916, 18158288]; STK38 [PhosphoSite]
98. Phosphorylation at Ser217 by CDK1 [PhosphoSite]
99. Phosphorylation at Ser227 by ULK1 [PhosphoSite, REACH, SIGNOR; PMID 34345207]
100. Phosphorylation at Ser289 by CDK1 [PhosphoSite, SIGNOR, Sparser; PMID 24101154]; CDK8 [SIGNOR; PMID 29967145]
101. Phosphorylation at Ser317 by MAPK9 [PhosphoSite]; MAPK8 [PhosphoSite]
102. Phosphorylation at Tyr341 by SRC [PhosphoSite, SIGNOR; PMID 27013234]
103. Phosphorylation at Tyr357 by ABL1 [HPRD, KEA; PMID 18280240]; SRC [PhosphoSite, SIGNOR; PMID 27013234]
104. Phosphorylation at Thr362 by MAPK9 [PhosphoSite]; MAPK8 [PhosphoSite]
105. Phosphorylation at Ser367 by MAPK9 [dbPTM; PMID 18669648, 21364637]; MAPK8 [dbPTM; PMID 18669648, 21364637]; CDK1 [PhosphoSite, SIGNOR, Sparser; PMID 24101154, 26933062]; CCNB1 [SIGNOR; PMID 26933062]; CDK8 [SIGNOR; PMID 29967145]
106. Phosphorylation at Ser381 by LATS1 [PhosphoSite]; LATS2 [PhosphoSite]
107. Phosphorylation at Ser384 by CSNK1D [PhosphoSite]
108. Phosphorylation at Tyr391 by FRK [SIGNOR; PMID 35723276]; YES1 [SIGNOR; PMID 35041461]; ATM [PhosphoSite]
109. Phosphorylation at Tyr394 by SRC [PhosphoSite, SIGNOR; PMID 27013234]
110. Phosphorylation at Ser397 by LATS1 [HPRD, PhosphoSite, SIGNOR, Sparser, dbPTM, phosphoELM; PMID 20048001, 31717606, 17974916, 18158288]; LATS2 [HPRD, PhosphoSite, SIGNOR, Sparser, dbPTM, phosphoELM; PMID 20048001, 31717606, 17974916, 18158288]; AURKA [PhosphoSite]
111. Phosphorylation at Ser400 by CSNK1D [HPRD, PhosphoSite, SIGNOR; PMID 23431053, 24715453]; CSNK1E [SIGNOR; PMID 23431053, 24715453]
112. Phosphorylation at Ser403 by CSNK1D [SIGNOR; PMID 23431053, 24715453]; CSNK1E [SIGNOR; PMID 23431053, 24715453]
113. Phosphorylation at Tyr407 by ABL1 [HPRD, PhosphoSite, REACH, RLIMS-P, Reactome, SIGNOR, Sparser, dbPTM; PMID 18280240, 18701449, 18955976, 27807512, 29179447, 29449692, 30250159, 30574018, 31448276, 32081881, 32390875, 33924049]; YES1 [REACH, SIGNOR, Sparser; PMID 23245941, 24954536, 29163769, 30250159, 32466572, 33467099, 35041461]; FRK [SIGNOR; PMID 35723276]
114. Phosphorylation at Thr412 by MAPK9 [dbPTM; PMID 21364637]; MAPK8 [dbPTM; PMID 21364637]
115. Phosphorylation at Ser419 by IKBKE [PhosphoSite, SIGNOR; PMID 28481329]
116. Phosphorylation at Ser436 by EEF1A1 [PhosphoSite, SIGNOR; PMID 34343821]; DEPTOR [PhosphoSite, SIGNOR; PMID 34343821]; RICTOR [PhosphoSite, SIGNOR; PMID 34343821]; PRR5 [PhosphoSite, SIGNOR; PMID 34343821]; MLST8 [PhosphoSite, SIGNOR; PMID 34343821]; MTOR [PhosphoSite, SIGNOR; PMID 34343821]
117. Phosphorylation at Tyr444 by FRK [SIGNOR; PMID 35723276]
118. Binding partners, no direction known: AFP [KEGG]; AREG [KEGG]; BIRC5 [KEGG]; DLD [KEGG]; FGF1 [KEGG]; ITGB2 [KEGG]; LAD1 [KEGG]; NFE2 [HPRD, Lit-BM-17; PMID 9305852]; NHERF2 [DOMINO, HINT, IntAct, SPIKE; PMID 16166090, 24255178, 33961781]; PRRG2 [HINT, IntAct, Lit-BM-17; PMID 17502622, 23873930, 25283809]; PRRG4 [HINT, IntAct; PMID 23873930, 33961781, 35044719, 37219487]; PTPN14 [HINT, IntAct, Lit-BM-17; PMID 22948661, 24255178, 24366813, 25283809, 27432908, 33961781]; RUNX1 [BioGRID, HINT, HPRD, LMPID, Lit-BM-17; PMID 18701449, 10228168, 25283809, 18280240]; SCAMP3 [HINT, HPRD; PMID 19158374, 35044719]; TP53BP2 [DOMINO, HINT, HPRD, IntAct, Lit-BM-17, SPIKE; PMID 11278422, 10358088, 24255178, 24366813, 16713569]; TRERF1 [HINT, IntAct; PMID 35044719, 37219487]; UVRAG [HINT, IntAct; PMID 35044719, 37219487]; WBP1 [HINT, HPRD, IntAct, Lit-BM-17; PMID 11687614, 11743730, 25283809, 35044719, 7644498, 9202023]; WBP2 [HINT, HPRD, IntAct, Lit-BM-17; PMID 24255178, 24366813, 25283809, 27578003, 7644498]; YWHAB [HINT, IntAct; PMID 17974916, 19439659, 20048001, 24255178, 24366813, 33961781, 35271311]; YWHAE [HINT, IntAct; PMID 24255178, 24366813, 25751139, 35271311, 36931259]; YWHAG [DOMINO, HINT, HPRD, IntAct, SPIKE; PMID 15324660, 17353931, 24366813, 33961781, 35271311, 36931259, 17145710]; YWHAQ [BioGRID, DOMINO, HINT, HPRD, IntAct, KEGG, LMPID, SPIKE; PMID 12535517, 15161933, 22863277, 24255178, 24366813, 33961781, 35271311, 17974916, 16713569]; YWHAZ [BioGRID, HINT, IntAct, Lit-BM-17, SPIKE; PMID 29069755, 15161933, 24255178, 25670079, 26578655, 33961781]

Intercellular roles and location: intracellular, plasma membrane, tight junction
SIGNOR pathways: Hippo Signaling; LIF in PDAC; YAP/TAZ regulation; myCAF signaling in PDAC
NetPath pathways: Transforming growth factor beta (TGF-beta) receptor
SignaLink pathways: TGF